# cyclo[(Z)-alpha,beta-didehydrophenylalanyl-L-leucyl]:oxygen oxidoreductase
KEGG reaction R10328

## Equation
Cyclo[(Z)-alpha,beta-didehydrophenylalanyl-L-leucyl] + Oxygen <=> Albonoursin + Hydrogen peroxide

## Compounds
* Oxygen (C00007, O2)
* Hydrogen peroxide (C00027, H2O2)
* Albonoursin (C20520, C15H16N2O2)
* Cyclo[(Z)-alpha,beta-didehydrophenylalanyl-L-leucyl] (C20521, C15H18N2O2)

## Substrate-product pairs
* Oxygen / Hydrogen peroxide (RC02755)
* Albonoursin / Cyclo[(Z)-alpha,beta-didehydrophenylalanyl-L-leucyl] (RC03127)

## Enzymes
* albonoursin synthase (EC 1.3.3.13)

## Comment
* the second step of two-step reaction (see R10329, R10327+R10328)

## Cross-references
* RHEA: 35542
